Transcription factor: ZNF350 (zinc finger protein 350)
Species: Homo sapiens
Database: TRRUST v2
Content: regulatory links found by sentence-based text mining and checked by hand

Activated targets (1):
- ATXN2 (ataxin 2): PMID 20926453

Repressed targets (1):
- HMGA2 (high mobility group AT-hook 2): PMID 20007691

Targets, direction not stated (2):
- RBBP8 (RB binding protein 8, endonuclease): PMID 20713352
- TRIM28 (tripartite motif containing 28): PMID 22975076
